Curated chemical-gene interactions, Comparative Toxicogenomics Database
Organism: organism not stated

Interactions in context:
- the compound binds to and results in decreased activity of ADORA3 protein (PMID 21675777)

Compound: 8-ethyl-4-methyl-2-phenyl-4,5,7,8-tetrahydro-1H-imidazo(2,1-i)purin-5-one (MeSH C438613)
